Igf1r (MGI:MGI:96433)
GO-CAM causal activity model. Organism: Mus musculus.

Annotated activities:
- Igf1r has insulin-like growth factor binding; input Igf1 [physical interaction: PMID 14566968]
- Igf1r acts causally upstream of or within insulin-like growth factor receptor signaling pathway [curator inference: PMID 12771153]
- Igf1r acts causally upstream of or within brain development [mutant phenotype: PMID 12904469]
- Igf1r acts causally upstream of or within exocrine pancreas development (results in development of pancreas) [mutant phenotype: PMID 12101187]
- Igf1r acts causally upstream of or within peptidyl-tyrosine autophosphorylation (occurs in heart) [direct assay: PMID 10100151]
- Igf1r acts causally upstream of or within peptidyl-tyrosine autophosphorylation [sequence orthology: PMID 19545541]
- Igf1r acts causally upstream of or within prostate gland epithelium morphogenesis [mutant phenotype: PMID 18451178]
- Igf1r acts causally upstream of or within positive regulation of phosphatidylinositol 3-kinase/protein kinase B signal transduction [mutant phenotype: PMID 18451178]
- Igf1r acts causally upstream of or within cellular response to glucose stimulus [mutant phenotype: PMID 21677284]
- Igf1r acts causally upstream of or within protein phosphorylation (occurs in neuron; occurs in cerebellum) [direct assay: PMID 18216249]
- Igf1r acts causally upstream of or within male sex determination [mutant phenotype: PMID 14628051]
- Igf1r acts causally upstream of or within positive regulation of mitotic nuclear division [mutant phenotype: PMID 23906066]
- Igf1r acts causally upstream of or within animal organ morphogenesis [mutant phenotype: PMID 12101187]
- Igf1r acts causally upstream of or within cellular response to insulin stimulus [mutant phenotype: PMID 21677284]
- Igf1r acts causally upstream of or within negative regulation of MAPK cascade [mutant phenotype: PMID 18451178]
- Igf1r acts causally upstream of or within positive regulation of MAPK cascade [mutant phenotype: PMID 18451178]
- Igf1r acts causally upstream of or within mammary gland development (results in development of mammary gland epithelium) [mutant phenotype: PMID 17662267]
- Igf1r acts causally upstream of or within epidermis development (results in development of epidermis) [mutant phenotype: PMID 23906066]
- Igf1r acts causally upstream of or within negative regulation of DNA-templated transcription (primary input Trp63) [mutant phenotype: PMID 23906066]
- Igf1r acts causally upstream of or within negative regulation of phosphatidylinositol 3-kinase/protein kinase B signal transduction [mutant phenotype: PMID 18451178]
- Igf1r has protein binding; input Snx9 [physical interaction: PMID 12917015]
- Igf1r has protein binding; input Gigyf1 [physical interaction: PMID 12771153]
- Igf1r has protein binding; input Grb10 [physical interaction: PMID 12771153]
Other statements:
- Igf1r (located in T-tubule (part of skeletal muscle tissue)) [direct assay: PMID 23695157]
- Igf1r (located in membrane (part of cerebellum)) [direct assay: PMID 7931420]
- Igf1r (located in plasma membrane (part of skeletal muscle tissue)) [direct assay: PMID 23695157]
- Igf1r (located in plasma membrane (part of ventral prostate gland)) [direct assay: PMID 18451178]
- Igf1r (part of signaling receptor complex) [sequence orthology: PMID 23382219]